Relations of Homo sapiens COG8 in Comparative Toxicogenomics Database, through Pathway Commons

COG8 is affected by 2,3,7,8-tetrachlorodibenzodioxine [PMID 29704546]; CH-223191 [PMID 29704546]; Rosiglitazone [PMID 20847119]; Selenium [PMID 19244175]; aflatoxin B1 [PMID 30157460]; aristolochic acid A [PMID 33212167]; benzo[a]pyrene [PMID 30157460]; benzo[e]pyrene [PMID 30157460]; bisphenol A [PMID 31601247]; cadmium sulfate [PMID 21783983]; cobalt dichloride [PMID 19320972, 19376846]; doxorubicin [PMID 29803840]; fulvestrant [PMID 31601247]; methapyrilene [PMID 30157460]; paracetamol [PMID 25704631]; pioglitazone [PMID 20847119]; tert-butyl hydroperoxide [PMID 20847119]; troglitazone [PMID 20847119]; urethane [PMID 28818685].